# CTSG
Organism: Homo sapiens

Complexes listed under this subunit:
1. CTSG x2 [PDB; PDB:1kyn, PDB:7h6g]
2. SERPINA3-CTSG complex: SERPINA3, CTSG [CORUM, Compleat; PMID 15131125]